Pathway figure: Biosynthetic pathway of oxylipins in Arabidopsis
Paper: The Oxylipin Pathway in Arabidopsis. Robert A. Creelman, et al. Arabidopsis Book. 2002;1:e0012. PMC3243350, Figure 1
Candidate Homo sapiens genes, from OCR of the figure and alias matching: ACE, COCH, ECD

Caption: Biosynthetic pathway of oxylipins in Arabidopsis. It is postulated that signals (such as elicitors) interact with a membrane receptor causing the eventual production of 13-hydroperoxylinolenic acid. Production of 13-hydroperoxylinolenic acid is believed to occur with the release of linolenic acid via either a phospholipase or lipase followed by oxidation by lipoxygenase (LOX), but a preliminary oxidation of linolenic acid while still esterified to a phospholipid and subsequent release by a lipase cannot be ruled out. 13-hydroperoxylinolenic acid can then be catabolized by hydroperoxy lyase (HL) eventually forming volatile aldehydes and traumatic acid or via peroxygenase pathway to cutin monomers. Jasmonic acid arises from 13-hydroperoxylinolenic acid via an allene oxide synthase (AOS) and allene oxide cyclase (AOC) dependent pathway with 12-oxo-phytodienoic acid (OPDA) as an intermediate. Jasmonic acid then acts to modulate gene expression otr can be further catabolized.
